Ligand: Pomc
Organism: Rattus norvegicus
Protein name: Pro-opiomelanocortin

Receptors in cell-cell communication lists:
- Mc1r: listed by ConnectomeDB2025; inferred from the human pair; PMID 10942578, 11041375, 1516719, 7774675
- Mc2r: listed by ConnectomeDB2025; inferred from the human pair; PMID 12213892
- Mc3r (Melanocortin receptor 3): listed by ConnectomeDB2025; inferred from the human pair; PMID 10358030, 10493100, 7774675
- Mc4r (Melanocortin receptor 4): listed by ConnectomeDB2025; inferred from the human pair; PMID 10493100, 11101306, 12165561, 8884876
- Mc5r (Melanocortin receptor 5): listed by ConnectomeDB2025; inferred from the human pair; PMID 11785979, 7774675, 8185570
- Oprd1 (Delta-type opioid receptor): listed by ConnectomeDB2025; PMID 23800967
- Oprk1 (Kappa-type opioid receptor): listed by ConnectomeDB2025; inferred from the human pair; PMID 8624732
- Oprm1 (Mu-type opioid receptor): listed by ConnectomeDB2025; inferred from the human pair; PMID 39009835